Left side:
- ajmalicine [ajmalicine(1+)]: CHEBI:142527; formula C21H25N2O3, charge 1; SMILES COC(=O)C1=CO[C@@H](C)[C@H]2C[NH+]3CCc4c([nH]c5ccccc45)[C@@H]3C[C@H]12
- A [hydrogen acceptor]: CHEBI:13193; formula R, charge 0; SMILES *
- reduced [NADPH--hemoprotein reductase]: GENERIC:11964; reactive part FMNH2 (CHEBI:57618)
- O2 [dioxygen]: CHEBI:15379; formula O2, charge 0; SMILES O=O
Right side:
- serpentine [serpentine(1+)]: CHEBI:142531; formula C21H21N2O3, charge 1; SMILES COC(=O)C1=CO[C@@H](C)[C@H]2C[n+]3ccc4c([nH]c5ccccc54)c3C[C@H]12
- AH2 [hydrogen donor]: CHEBI:17499; formula H2R, charge 0; SMILES [H]*[H]
- oxidized [NADPH--hemoprotein reductase]: GENERIC:11965; reactive part FMN (CHEBI:58210)
- H(+) [hydron]: CHEBI:15378; formula H, charge 1; SMILES [H+]
- 2 x H2O [water]: CHEBI:15377; formula H2O, charge 0; SMILES O
Reaction SMILES (left to right): [H][C@@]12C[C@]3([H])C(C(=O)OC)=CO[C@@H](C)[C@@]3([H])C[NH+]1CCC1=C2NC2=C1/C=C\C=C\2.*.CC1=C(C)C=C2C(=C1)NC1=C(NC(=O)NC1=O)N2C[C@H](O)[C@H](O)[C@H](O)COP(=O)([O-])[O-].O=O>>[H][C@]12CC3=[N+](C=CC4=C3NC3=C4C=CC=C3)C[C@]1([H])[C@H](C)OC=C2C(=O)OC.[H]*[H].CC1=C(C)C=C2C(=C1)/N=C1/C(=O)[N-]C(=O)N=C1N2C[C@H](O)[C@H](O)[C@H](O)COP(=O)([O-])[O-].[H]O[H].[H]O[H].[H+]
Status: approved, chemically balanced.

Enzymes curated in Swiss-Prot (4 proteins, 3 organisms):
- Catharanthus roseus (Madagascar periwinkle) (Vinca rosea): CYP71AY1, Alstonine synthase (W8JDE2; experimental; PMID:29942076)
- Gelsemium sempervirens (Carolina jasmine) (Bignonia sempervirens): SBE, Sarpagan bridge enzyme (P0DO14; physiological direction left-to-right; experimental; PMID:29942076)
- Rauvolfia serpentina (Serpentine wood) (Ophioxylon serpentinum): SBE1, Sarpagan bridge enzyme 1 (P0DO13; physiological direction left-to-right; experimental; PMID:29942076); SBE2, Sarpagan bridge enzyme 2 (P0DXJ2; physiological direction left-to-right; by similarity)

Literature: PMID:29942076

These participants make up RHEA:58132: ajmalicine + A + reduced [NADPH--hemoprotein reductase] + O2 = serpentine + AH2 + oxidized [NADPH--hemoprotein reductase] + 2 H2O + H(+)
Comment: Multi-step reaction: RHEA:58212 + RHEA:58216
